Ortholog: nuclear factor of activated T-cells 5
KEGG ortholog K17335
Symbol: NFAT5

Functional classification
  KEGG Orthology (KO) > Brite Hierarchies > Protein families: genetic information processing > Transcription factors
  Transcription factors > Eukaryotic type > beta-Scaffold factors with minor groove contacts > RHR (Rel homology region) NF-AT

Genes in model organisms
  Homo sapiens (human): NFAT5
  Mus musculus (house mouse): Nfat5
  Drosophila melanogaster (fruit fly): NFAT
  Rattus norvegicus (rat): Nfat5
  Danio rerio (zebrafish): nfat5a, nfat5b

References
  Macian F. NFAT proteins: key regulators of T-cell development and function. Nat Rev Immunol 5:472-84 (2005) PMID:15928679
  Lopez-Rodriguez C et al. Loss of NFAT5 results in renal atrophy and lack of tonicity-responsive gene expression. Proc Natl Acad Sci U S A 101:2392-7 (2004) PMID:14983020
